# TUP11 regulon

Organism: Candida glabrata CBS138
Source: YEASTRACT+
Targets: 1904 genes: 0 with DNA binding evidence, 1904 with expression evidence, 0 with both
Sign: positive means that the factor raises the gene's expression

RT-PCR - wt vs TF mutant (indirect evidence; PMID 35341317). Strain BG99 (DG5). Condition: YEPD, 30.C, 6h until logarithmic phase. Genes negatively regulated (9):
CAGL0C05467g, CAGL0F08217g, FBP1, CAGL0I00286g, CAGL0K07337g, CAGL0L07766g, HBN1, YPS2, YPS4

RT-qPCR WT vs. TF double mutant (indirect evidence; PMID 35341317). Strain BG99 (DG5). Condition: YEPD, 30.C, 6h until logarithmic phase. Genes negatively regulated (10):
CAGL0C05467g, CAGL0F08217g, FBP1, CAGL0I00286g, CAGL0K07337g, CAGL0L07766g, EFG1, HBN1, YPS2, YPS4

RNA-seq - wt vs TF mutant (indirect evidence; PMID 35341317). Strain BG99 (DG5). Condition: YEPD, 30.C, 6h until logarithmic phase. Genes negatively regulated (2):
CAGL0I00286g, CAGL0L07766g

RNA-seq WT vs. TF double mutant (indirect evidence; PMID 35341317). Strain BG99 (DG5). Condition: YEPD, 30.C, 6h until logarithmic phase. Genes negatively regulated (2):
CAGL0I00286g, CAGL0L07766g

RNA-seq analysis - WT vs TF Deletion (indirect evidence; PMID 35341317). Strain BG99. Condition: Grown to logarithmic growth phase in SD medium without uracil for 6 h at 30°C. Transcription factor gene deletion. Genes negatively regulated (905):
ACT1, ADH6, ADI1, ADO1, ALD4, ARO3, ASN2, ATP1, BAT1, BCY1, BMH1(A), BMH1(B), BMT2, BMT3, BMT4, BMT5, BNA3, CAGL0A00583g, CAGL0A01155g, CAGL0A01221g, CAGL0A01606g, CAGL0A01650g, CAGL0A01716g, OCH1, CAGL0A01848g,
CAGL0A02024g, CAGL0A02046g, CAGL0A02112g, CAGL0A02134g, CAGL0A02145g, CAGL0A02189g, CAGL0A02365g, TRR1, CAGL0A02596g, CAGL0A02728g, CAGL0A03117g, CAGL0A03168g, CAGL0A03388g, CAGL0A03498g, CAGL0A03608g, SKT5, CAGL0A04521g, CAGL0A04697g, CAGL0B01078g, CAGL0B01875g, CAGL0B01881g, CAGL0B01903g, CAGL0B01969g, CAGL0B02343g, CAGL0B02519g,
CAGL0B02651g, CAGL0B02761g, CAGL0B02816g, CAGL0B03179g, CAGL0B03201g, CAGL0B03531g, PST3, SUI2, CAGL0B03993g, CAGL0B04015g, CAGL0B04059g, CAGL0B04323g, CAGL0B04367g, CAGL0B04697g, CAGL0B04851g, CAGL0B04895g, IDP2, CAGL0C00737g, CAGL0C01325g, CAGL0C01353g, CAGL0C01375g, CAGL0C01595g, CAGL0C02453g, CAGL0C02761g, CAGL0C02827g,
CAGL0C03025g, CAGL0C03047g, CAGL0C03113g, CAGL0C03135g, SDH2, CAGL0C03465g, CAGL0C03487g, CAGL0C03630g, CAGL0C03696g, CAGL0C03740g, CAGL0C03850g, CAGL0C03894g, CAGL0C04004g, CAGL0C04026g, CAGL0C04367g, CAGL0C04389g, CAGL0C04543g, CAGL0C04587g, CAGL0C04609g, CAGL0C04631g, CAGL0C04933g, CAGL0C04939g, CAGL0C05093g, CAGL0C05269g, CAGL0C05313g,
CAGL0C05467g, CAGL0C05511g, CAGL0D00198g, CAGL0D00550g, CAGL0D00704g, CAGL0D00902g, CAGL0D00990g, CAGL0D01012g, CAGL0D01232g, CAGL0D01320g, CAGL0D01760g, CAGL0D01958g, CAGL0D02024g, CAGL0D02134g, CAGL0D02156g, CAGL0D02288g, CAGL0D02332g, CAGL0D02684g, CAGL0D03036g, CAGL0D03058g, CAGL0D03256g, CAGL0D03432g, CAGL0D03762g, CAGL0D04158g, CAGL0D04394g,
CAGL0D04752g, CAGL0D04862g, CAGL0D04972g, CAGL0D05082g, CAGL0D05280g, ROX1, CAGL0D05764g, CAGL0D05786g, CAGL0D06050g, CAGL0D06160g, CAGL0D06314g, CAGL0D06468g, CAGL0D06490g, CAGL0D06512g, TRX3, CAGL0E01265g, CAGL0E01397g, CAGL0E01507g, CAGL0E01529g, CAGL0E01551g, CAGL0E02167g, HTZ1, CAGL0E02871g, CAGL0E02915g, CAGL0E02981g,
CAGL0E03267g, CAGL0E04026g, CAGL0E04268g, CAGL0E04290g, CAGL0E04312g, CAGL0E04642g, CAGL0E04774g, CAGL0E05016g, CAGL0E05566g, CAGL0E05610g, CAGL0E05632g, CAGL0E05654g, CAGL0E05742g, CAGL0E05918g, CAGL0E06006g, CAGL0E06072g, CAGL0E06116g, CAGL0E06160g, CAGL0E06226g, CAGL0E06292g, CAGL0E06424g, CAGL0E06446g, CAGL0E06490g, CAGL0E06556g, CAGL0F00231g,
CAGL0F00253g, CAGL0F00517g, CAGL0F00539g, CAGL0F00583g, CAGL0F01045g, CAGL0F01595g, CAGL0F01617g, CAGL0F01683g, CAGL0F01727g, CAGL0F02101g, CAGL0F02453g, CAGL0F02937g, CAGL0F02959g, CAGL0F03025g, CAGL0F03685g, CAGL0F03707g, CAGL0F03729g, CAGL0F03751g, CAGL0F03773g, CAGL0F03795g, TEC2, CAGL0F04235g, CAGL0F04257g, CAGL0F04411g, CAGL0F04521g,
CAGL0F04565g, CAGL0F04631g, CAGL0F04719g, CAGL0F04741g, CAGL0F04895g, CAGL0F05269g, CAGL0F05379g, CAGL0F05973g, CAGL0F06039g, CAGL0F06545g, CAGL0F06743g, CAGL0F06787g, CAGL0F06897g, CAGL0F06919g, CAGL0F07007g, CAGL0F07051g, CAGL0F07073g, CAGL0F07359g, CAGL0F07469g, CAGL0F07491g, CAGL0F07887g, CAGL0F08195g, CAGL0F08217g, CAGL0F08239g, CAGL0F08261g,
GCN5, CAGL0F08459g, CAGL0F08503g, CAGL0F08525g, CAGL0F08965g, CAGL0F09031g, SET5, CAGL0G00902g, CAGL0G01100g, CAGL0G01122g, CAGL0G01166g, CAGL0G01474g, CAGL0G01694g, CAGL0G01760g, CAGL0G01826g, CAGL0G01848g, CAGL0G02343g, CAGL0G02497g, CAGL0G02717g, CAGL0G02805g, CAGL0G02849g, CAGL0G02893g, CAGL0G03025g, CAGL0G03047g, ASK10,
CAGL0G03399g, CAGL0G03531g, CAGL0G03553g, CAGL0G03663g, CAGL0G03707g, CAGL0G03751g, CAGL0G04169g, CAGL0G04213g, CAGL0G04279g, CAGL0G04433g, CAGL0G04521g, CAGL0G04741g, CAGL0G04807g, CAGL0G04895g, CAGL0G05005g, CAGL0G05027g, CAGL0G05049g, CAGL0G05489g, CAGL0G05511g, CAGL0G05632g, CAGL0G05830g, CAGL0G06402g, CAGL0G06490g, CAGL0G06578g, CAGL0G06732g,
CAGL0G06754g, CAGL0G07601g, CAGL0G07777g, CAGL0G07909g, CAGL0G08250g, CAGL0G08382g, CAGL0G08558g, CAGL0G08646g, KGD1, CAGL0G08844g, CAGL0G08866g, CAGL0G09020g, AFT2, CAGL0G09064g, CAGL0G09196g, CAGL0G09361g, CAGL0G09603g, CAGL0G09691g, CAGL0G10131g, CAGL0H00242g, CAGL0H00462g, CAGL0H00660g, CAGL0H00682g, CAGL0H00704g, CAGL0H00781g,
CAGL0H00825g, CAGL0H01089g, CAGL0H01177g, CAGL0H01705g, CAGL0H01793g, STE12B, CAGL0H02167g, CAGL0H02321g, CAGL0H02585g, CAGL0H02695g, CAGL0H02871g, CAGL0H03091g, CAGL0H03245g, CAGL0H03399g, CAGL0H03619g, CAGL0H03751g, CAGL0H03817g, CAGL0H03883g, CAGL0H03905g, CIT1, CAGL0H04037g, CAGL0H04125g, CAGL0H04389g, CAGL0H04763g, CAGL0H04785g,
CAGL0H04873g, CAGL0H04917g, FBP1, CAGL0H04961g, CAGL0H05137g, CAGL0H05269g, CAGL0H05357g, CAGL0H05489g, CAGL0H06105g, CAGL0H06171g, CAGL0H06281g, SYN8, CAGL0H06589g, CAGL0H06743g, CAGL0H06831g, CAGL0H07029g, CAGL0H07073g, CAGL0H07469g, CAGL0H07557g, CAGL0H07645g, CAGL0H08107g, CAGL0H08129g, CIN5, CAGL0H08195g, CAGL0H08305g,
CAGL0H08541g, CAGL0H08712g, CAGL0H08778g, CAGL0H08844g, CAGL0H08976g, CAGL0H09042g, CAGL0H09086g, CAGL0H09240g, CAGL0H09262g, CAGL0H09746g, CAGL0H10120g, CAGL0H10164g, CAGL0H10186g, CAGL0H10318g, CAGL0H10384g, CAGL0I00484g, CAGL0I00572g, CAGL0I00704g, CAGL0I00792g, CAGL0I01056g, CAGL0I01144g, CAGL0I01210g, CAGL0I01276g, CAGL0I01320g, CAGL0I01518g,
CAGL0I01562g, CAGL0I02156g, CAGL0I02178g, CAGL0I02530g, CAGL0I02574g, CAGL0I02772g, CAGL0I02794g, CAGL0I02882g, CAGL0I03212g, CAGL0I03234g, CAGL0I03542g, CAGL0I04048g, SUT1, CAGL0I04268g, CAGL0I04510g, CAGL0I04796g, CAGL0I04884g, CAGL0I05082g, CAGL0I05098g, ILV1, CKA1, CAGL0I05280g, CAGL0I05302g, PRS2, CAGL0I05522g,
CAGL0I05544g, CAGL0I05786g, CAGL0I05808g, CAGL0I05852g, CAGL0I05874g, CAGL0I05934g, CAGL0I05940g, CAGL0I06270g, CAGL0I06787g, CAGL0I06809g, CAGL0I07051g, CAGL0I07073g, CAGL0I07205g, IDH2, CAGL0I07315g, CAGL0I07623g, CAGL0I07645g, CAGL0I07777g, CAGL0I07799g, CAGL0I08151g, CAGL0I08195g, CAGL0I08503g, CAGL0I08525g, CAGL0I08635g, CAGL0I09130g,
CAGL0I09680g, CAGL0I09702g, CAGL0I09724g, CAGL0I10967g, CAGL0J00253g, CAGL0J00275g, CAGL0J00451g, CAGL0J00561g, CAGL0J00605g, CAGL0J01199g, CAGL0J01419g, ADH2, CAGL0J01727g, CAGL0J01800g, CAGL0J02024g, CAGL0J02244g, CAGL0J02904g, CAGL0J03102g, CAGL0J03146g, GET2, CAGL0J03520g, CAGL0J03630g, MGE1, CAGL0J03960g, CAGL0J04004g,
CAGL0J04070g, CAGL0J04092g, CAGL0J04114g, CAGL0J04246g, CAGL0J04268g, CAGL0J04532g, CAGL0J04554g, CAGL0J04884g, CAGL0J05324g, CAGL0J05434g, CAGL0J05522g, CAGL0J05852g, CAGL0J06204g, CAGL0J06358g, CAGL0J06402g, CAGL0J06688g, CAGL0J06820g, CAGL0J07106g, CAGL0J07128g, CAGL0J07348g, CAGL0J07480g, CAGL0J07502g, MED16, CAGL0J07942g, CAGL0J08250g,
CAGL0J08272g, CAGL0J08316g, CAGL0J08800g, CAGL0J08910g, ARF1, CAGL0J09306g, CAGL0J10032g, CAGL0J10208g, CAGL0J10340g, CAGL0J10362g, CAGL0J10406g, CAGL0J10494g, CAGL0J10516g, CAGL0J10714g, CAGL0J10780g, CAGL0J10846g, CAGL0J10978g, CAGL0J11176g, CAGL0J11528g, CAGL0J11726g, CAGL0J11836g, CAGL0K00253g, CAGL0K00275g, CAGL0K00297g, CAGL0K00539g,
CAGL0K00913g, CAGL0K01133g, CAGL0K01595g, CAGL0K01639g, CAGL0K01705g, CAGL0K01793g, CAGL0K02101g, CAGL0K02123g, CAGL0K02365g, CAGL0K02453g, CAGL0K02519g, CAGL0K02629g, CAGL0K02651g, CAGL0K03091g, CAGL0K03289g, CAGL0K03487g, CAGL0K03685g, CAGL0K03773g, CAGL0K04147g, KSS1, CAGL0K04235g, RME1, CAGL0K04301g, CAGL0K04367g, CAGL0K04411g,
VHT1, CAGL0K04631g, CAGL0K04719g, CAGL0K04873g, CAGL0K04895g, CAGL0K04939g, CAGL0K05005g, CAGL0K05027g, CAGL0K05203g, CAGL0K05335g, GLN1, CAGL0K05390g, CAGL0K05401g, CAGL0K05731g, CAGL0K06281g, CAGL0K06413g, CAGL0K06721g, CAGL0K06809g, CAGL0K06831g, CAGL0K06853g, CAGL0K07337g, CAGL0K07392g, GAT1, CAGL0K07964g, CAGL0K07986g,
CAGL0K08008g, CAGL0K08272g, CAGL0K08338g, CAGL0K08844g, CAGL0K08866g, CAGL0K08910g, CAGL0K09064g, CAGL0K09350g, CAGL0K09394g, CAGL0K09526g, CAGL0K09746g, CAGL0K10142g, CAGL0K10164g, CAGL0K10230g, CAGL0K10296g, CAGL0K10494g, CAGL0K10582g, CAGL0K10604g, CAGL0K10626g, CAGL0K10648g, CAGL0K10692g, CAGL0K10780g, CAGL0K10846g, CAGL0K10879g, CAGL0K10890g,
CAGL0K10906g, CAGL0K10912g, CAGL0K11088g, HTB1, CAGL0K11528g, VPH2, CAGL0K11616g, CAGL0K11770g, PST2, CAGL0K12188g, CAGL0K12254g, CAGL0K12826g, CAGL0K12936g, CAGL0K12958g, CAGL0L00429g, CAGL0L00451g, BCR1, CAGL0L00847g, CAGL0L00957g, CAGL0L00979g, CAGL0L01067g, CAGL0L01243g, CAGL0L01265g, CAGL0L01485g, EFG2,
CAGL0L01793g, CAGL0L01881g, CAGL0L02079g, CAGL0L02101g, CAGL0L02321g, CAGL0L02343g, CAGL0L02431g, CAGL0L02607g, CAGL0L02629g, CAGL0L03355g, CAGL0L03718g, RKI1, CAGL0L03938g, CAGL0L03960g, CAGL0L04312g, CAGL0L04510g, CAGL0L04532g, CAGL0L04620g, CAGL0L05016g, CAGL0L05104g, CAGL0L05126g, CAGL0L05478g, CAGL0L05500g, CAGL0L05610g, CAGL0L05742g,
CAGL0L05786g, CAGL0L05874g, CAGL0L06028g, CAGL0L06116g, CAGL0L06160g, CAGL0L06204g, CAGL0L06248g, CAGL0L06490g, CAGL0L06556g, CAGL0L06732g, THI3, CAGL0L06864g, CAGL0L06974g, CAGL0L07128g, CAGL0L07238g, DUN1, CAGL0L07370g, CAGL0L07392g, CAGL0L07700g, CAGL0L07788g, CAGL0L08008g, CAGL0L08030g, CAGL0L08096g, CAGL0L08118g, CAGL0L08360g,
CAGL0L08481g, CAGL0L08547g, CAGL0L08646g, CAGL0L09108g, CAGL0L09251g, CAGL0L09493g, CAGL0L09537g, CAGL0L09691g, CAGL0L09735g, CAGL0L09757g, CAGL0L10164g, CAGL0L10186g, CAGL0L10230g, CAGL0L10340g, CAGL0L10362g, CAGL0L10494g, CAGL0L10582g, CAGL0L10604g, CAGL0L10868g, TPO4, CAGL0L10978g, CAGL0L11044g, CAGL0L11352g, CAGL0L11374g, CAGL0L11462g,
CAGL0L11902g, CAGL0L11924g, CAGL0L12034g, CAGL0L12078g, CAGL0L12518g, CAGL0L12562g, CAGL0L13002g, CAGL0L13244g, CAGL0L13288g, CAGL0M00308g, CAGL0M00374g, CAGL0M00550g, CAGL0M00594g, CAGL0M00902g, SPT7, CAGL0M01870g, CAGL0M01892g, CAGL0M01914g, CAGL0M02299g, CAGL0M02695g, CAGL0M02783g, CAGL0M02871g, CAGL0M02893g, CAGL0M02915g, CAGL0M02981g,
CAGL0M03003g, CAGL0M03223g, CAGL0M03333g, CAGL0M03377g, CAGL0M03531g, CAGL0M03993g, CAGL0M04037g, CAGL0M04125g, CAGL0M04983g, CAGL0M05379g, CAGL0M05401g, CAGL0M05951g, CAGL0M05973g, CAGL0M05995g, CAGL0M06413g, CAGL0M06501g, CAGL0M06523g, CAGL0M06611g, CAGL0M06765g, CAGL0M06941g, SOL2, CAGL0M07139g, CAGL0M07447g, CAGL0M07722g, CAGL0M08118g,
CAGL0M08206g, CAGL0M08382g, CAGL0M08404g, CAGL0M08552g, CAGL0M08756g, CAGL0M09064g, CAGL0M09515g, CAGL0M09614g, CAGL0M09636g, CAGL0M09647g, CAGL0M09669g, CAGL0M10021g, CAGL0M10153g, CAGL0M10571g, CAGL0M10659g, CAGL0M10956g, CAGL0M11000g, CAGL0M11220g, CAGL0M11550g, CAGL0M11660g, CAGL0M11682g, CAGL0M11858g, CAGL0M11968g, CAGL0M12100g, CAGL0M12188g,
CAGL0M12210g, CAGL0M12342g, CAGL0M12386g, CAGL0M12793g, CAGL0M12837g, CAGL0M12859g, CAGL0M13266g, CAGL0M13475g, CAGL0M13541g, CAGL0M13607g, CAGL0M13629g, ATM1, CAGL0M14047g, CAP2, CAR2, CBF3D, CCT8, CDC48, COF1, COX6, CRH1, CRN1, CSE4, CWP1.1, CWP1.2,
CYB2, CYN1, DUG3, DYS1, ECM4, EGD2, EPA1, ERG2, ERG4, FBP26, FKS3, FMP29, FOL3, FPR1, FPS2, FRDS1, FRS1, FRS2, GAS2, GCN4, GDB1, GDH2, GET3, GIT1, GLC7,
GLK1, GLR1, GND1, GRE2(B), GRX7, GSH2, GVP36, HAP1B, HBN1, HFD1, HIS1, HIS4, HOM3, HOM6, HXT4/6/7, ILV5, INO1, INO2, IRC15, LEU2, LSC2, LYS12, LYS21, MCX1, MET1,
MET13, MET15, MET28, MET6, MET7, MET8, MP65, MSN2, MUP1, NIT3, PDR16, PEP4, PEX14, PEX15, PEX7, PFY1, PGI1, PGK1, PHM1, PHM8, PHO8, PHO86, PIR5, PLB1, PLB2,
PMU1, PMU2, PRO1, PSA1, PSE1, RFS1, PUP2, PWP1, PWP3, PWP7, RFA1, RHR2, RIB4, RIF1, RLM1, RPS11B, SAM2, SCL1, SCM4, SHE9, SKN7, SLT2, SOD1, SOL3, SPE2,
STR3, SUR2, TAL1, TDH3, THR4, TIF6, TOS8, TPI1, TPO3, TRP1, TRX2, UGP1, URE2, VIG9, VMA13, VPS27, VRG4, YCA1, YHB1, YKU80, YPS11, YPS2, YPS3, YPS4, YPS5,
YPS6, YPS8, YPS9, ZPR1, ZWF1

RNA-seq analysis - WT vs TF Deletion (indirect evidence; PMID 35341317). Strain BG99. Condition: Grown to logarithmic growth phase in SD medium without uracil for 6 h at 30°C. Transcription factor gene deletion. Genes positively regulated (997):
ANC1, ANP1, AP1, APQ12, AQR1, ARG8, ARV1, ATG17, ATP7, ATP9, AWP7, BUD5, CAGL0A00165g, CAGL0A00473g, CAGL0A00517g, CAGL0A00539g, CAGL0A00605g, CAGL0A00627g, CAGL0A00847g, CAGL0A00979g, CAGL0A01540g, CAGL0A01562g, CAGL0A02926g, CAGL0A02981g, CAGL0A02992g,
CAGL0A03036g, CAGL0A03051g, CAGL0A03146g, CAGL0A03278g, CAGL0A03355r, CAGL0A03784g, CAGL0A03971g, CAGL0A03993g, CAGL0A04015g, CAGL0A04213g, CAGL0A04257g, CAGL0A04367g, CAGL0A04389g, CAGL0A04532r, CAGL0A04653g, CAGL0B00286g, CAGL0B00352g, CAGL0B00440g, PBN1, CAGL0B00528g, CAGL0B00550g, CAGL0B00660g, CAGL0B00880g, CAGL0B01012g, CAGL0B01485g,
CAGL0B01589g, CAGL0B01617g, CAGL0B01793g, CAGL0B01991g, CAGL0B02233g, CAGL0B02255g, CAGL0B02755g, CAGL0B03014g, CAGL0B03267g, CAGL0B03553g, CAGL0B03608g, CAGL0B03855g, CAGL0B03861g, CAGL0B03927g, CAGL0B03949g, CAGL0B04411g, CAGL0B04499g, RAS1, CAGL0B04719g, CAGL0B04829g, CAGL0B04961g, APS1, CAGL0C00231g, CAGL0C00253g, SET2,
CAGL0C00319g, CAGL0C00341g, CAGL0C00451g, CCC1, CAGL0C00715g, CAGL0C01177g, CAGL0C02057g, CAGL0C02079g, CAGL0C02101g, CAGL0C02123g, CAGL0C02145g, ARB1, CAGL0C02365g, CAGL0C02387g, CAGL0C02431g, CAGL0C02497g, CAGL0C02541g, CAGL0C02607g, CAGL0C02623g, CAGL0C02629g, MDM10, CAGL0C03311g, FRE6, CAGL0C03652g, CAGL0C03762g,
CAGL0C03784g, HHF1, CAGL0C04235g, CAGL0C04257g, CAGL0C04279g, CAGL0C04411g, PRS5, CAGL0C05445g, CAGL0C05461g, CAGL0C05577g, CAGL0D00220g, CAGL0D00242g, CAGL0D00627r, CAGL0D00726g, CAGL0D00924g, CAGL0D01144g, CAGL0D01716g, CAGL0D01804g, CAGL0D01837g, CAGL0D02222g, CAGL0D02420g, CAGL0D02761g, CAGL0D02970g, CAGL0D02992g, CAGL0D03080g,
CAGL0D03102g, CAGL0D03124g, CAGL0D03278g, CAGL0D03300g, CAGL0D03322g, CAGL0D03388g, CAGL0D03630g, CAGL0D04048g, CAGL0D04246g, CAGL0D04268g, CAGL0D04466g, CAGL0D04834g, CAGL0D04840g, CAGL0D04884g, CAGL0D05060g, CAGL0D05318g, CAGL0D05324g, CAGL0D05412g, CAGL0D05500g, CAGL0D05522g, CAGL0D05544g, CAGL0D05588g, CAGL0D05632g, CAGL0D05962g, CAGL0D06094g,
CAGL0D06154g, CAGL0D06336g, CAGL0E00187g, CAGL0E00517g, CAGL0E00539g, TUP11, CAGL0E00649g, CAGL0E01045g, CAGL0E01155g, CAGL0E01903g, CAGL0E01925g, CAGL0E01969g, CAGL0E01991g, CAGL0E02233g, CAGL0E02343g, CAGL0E02453g, CAGL0E02519g, CAGL0E02607g, CAGL0E02673g, CAGL0E02937g, CAGL0E02959g, CAGL0E03003g, CAGL0E03025g, CAGL0E03069g, CAGL0E03223g,
CAGL0E03311g, CAGL0E03806g, CAGL0E03850g, CAGL0E03872g, CAGL0E03938g, CAGL0E03982g, CAGL0E04180g, CAGL0E04433r, CAGL0E04532g, CAGL0E04548g, CAGL0E04708g, RPL9A, CAGL0E05478g, CAGL0E05830g, CAGL0E05874g, CAGL0E05896g, CAGL0E06204g, CAGL0E06270g, CAGL0E06534g, CAGL0F00319g, CAGL0F00429g, CAGL0F00561g, CAGL0F00715g, CAGL0F01001g, CAGL0F01023g,
CAGL0F01177g, CAGL0F01551g, CAGL0F01661g, CAGL0F01925g, CAGL0F02013g, CAGL0F02123g, CAGL0F02167g, CAGL0F02255g, CAGL0F02299g, CAGL0F02343g, CAGL0F02497g, CAGL0F02513g, CAGL0F02541g, CAGL0F02651g, CAGL0F02849g, CAGL0F03003g, CAGL0F03179g, SKY1, CAGL0F04103g, CAGL0F04125g, CAGL0F04455g, CAGL0F04653g, CAGL0F04983g, CAGL0F05027g, CAGL0F05181g,
CAGL0F05225g, CAGL0F05423g, CAGL0F05511g, CAGL0F05533g, CAGL0F05709g, CAGL0F05731g, CAGL0F05775g, CAGL0F06127g, CAGL0F06149g, CAGL0F06435g, CAGL0F06589g, CAGL0F06600r, CAGL0F06655g, CAGL0F06693g, CAGL0F06765g, CAGL0F06853g, CAGL0F07337g, CAGL0F07557g, CAGL0F07645g, CAGL0F07931g, CAGL0F07953g, CAGL0F08415g, CAGL0F08481g, CAGL0F08833g, CAGL0F08855g,
CAGL0F08877g, CAGL0F08987g, CAGL0F09009g, CAGL0G00154g, CAGL0G00264g, CAGL0G00484g, ERG26, CAGL0G00660g, CAGL0G00682g, CAGL0G00748g, CAGL0G00864r, CAGL0G00946g, CAGL0G01276g, CAGL0G01452g, CAGL0G01628g, CAGL0G02167g, CAGL0G02233g, CAGL0G02277g, CAGL0G02299g, CAGL0G02475g, CAGL0G02535g, CAGL0G02629g, CAGL0G02783g, CAGL0G02871g, CAGL0G02882r,
CAGL0G03003g, CAGL0G03091g, CAGL0G03113g, CAGL0G03157g, CAGL0G03333g, CAGL0G03355g, CAGL0G03443g, CAGL0G03465g, CAGL0G03575g, CAGL0G03971g, CAGL0G04191g, CAGL0G04653g, CAGL0G04961g, CAGL0G04983g, CAGL0G05093g, CAGL0G05115g, CAGL0G05467g, CAGL0G05676g, CAGL0G05742g, CAGL0G05764g, CAGL0G05786g, CAGL0G05808g, CAGL0G05852g, CAGL0G05874g, CAGL0G05940g,
CAGL0G05951r, CAGL0G06116g, CAGL0G06292g, CAGL0G06358g, CAGL0G06842g, CAGL0G07018g, CAGL0G07040g, CAGL0G07128g, CAGL0G07227g, CAGL0G07381g, CAGL0G07425g, CAGL0G07447g, CAGL0G07535g, CAGL0G07821g, CAGL0G07843g, CAGL0G07865g, CAGL0G07881g, CAGL0G07887g, CAGL0G07975g, CAGL0G07997g, CAGL0G08602g, RPL9B, CAGL0G08778g, CAGL0G08888g, CAGL0G08910g,
CAGL0G09317g, CAGL0G09713g, CAGL0G09779g, CAGL0G09933g, CAGL0G10021g, CAGL0G10043g, CAGL0G10065g, CAGL0G10109g, CAGL0H00264g, CAGL0H00286g, CAGL0H00396g, CAGL0H00550g, CAGL0H00869g, CAGL0H00891g, CAGL0H01023g, GCN2, CAGL0H01221g, CAGL0H01243g, CAGL0H01265g, CAGL0H01463g, CAGL0H01485g, CAGL0H01507g, CAGL0H01573g, CAGL0H01606g, CAGL0H01881g,
CAGL0H02079g, CAGL0H02189g, CAGL0H02211g, CAGL0H02343g, CAGL0H02409g, CAGL0H02491g, CAGL0H02497g, CAGL0H02541g, CAGL0H02563g, CAGL0H02651g, CAGL0H02673g, CAGL0H02783g, CAGL0H02849g, CAGL0H02937g, CAGL0H03157g, CAGL0H03179g, CAGL0H03333g, CAGL0H03410r, CAGL0H03421g, AFT1, CAGL0H03641g, CAGL0H03707g, CAGL0H03773g, CAGL0H03938g, CAGL0H03949g,
CAGL0H04235g, CAGL0H04301g, CAGL0H04345g, CAGL0H04565g, CAGL0H04691g, CAGL0H04697g, CAGL0H05093g, CAGL0H05115g, CAGL0H05159g, CAGL0H05247g, CAGL0H05313g, CAGL0H05335g, CAGL0H05555g, CAGL0H05643g, CAGL0H05687g, CAGL0H05709g, CAGL0H05764g, CAGL0H05819g, CAGL0H05973g, CAGL0H06127g, CAGL0H06435g, CAGL0H06468r, CAGL0H06721g, CAGL0H06897g, CAGL0H06963g,
CAGL0H07139g, CAGL0H07161g, CAGL0H07183g, CAGL0H07271g, CAGL0H07733g, CAGL0H07887g, CAGL0H07975g, CAGL0H08415g, CAGL0H08459g, CAGL0H08800g, CAGL0H08866g, CAGL0H08910g, CAGL0H08954g, CAGL0H09306g, CAGL0H09328g, CAGL0H09636g, CAGL0H09658g, CAGL0H09680g, HHF3, CAGL0H10202g, CAGL0H10208g, CAGL0H10560g, CAGL0I00308g, CAGL0I00440g, CAGL0I00462g,
CAGL0I00550g, CAGL0I00616g, CAGL0I00638g, CAGL0I00814g, PEP12, CAGL0I01430g, CAGL0I01606g, CAGL0I01826g, CAGL0I01848g, CAGL0I02002g, CAGL0I02090g, CAGL0I02244g, CAGL0I02310g, CAGL0I02706g, CAGL0I02728g, CAGL0I03454g, CAGL0I03498g, CAGL0I03520g, CAGL0I03674g, CAGL0I03916g, CAGL0I04092g, CAGL0I04125g, CAGL0I04290g, CAGL0I04400g, CAGL0I04444g,
CAGL0I04598g, CAGL0I04620g, ATP3, CAGL0I04704r, CAGL0I04906g, CAGL0I04928g, CAGL0I05324g, CAGL0I05434g, CAGL0I05478g, CAGL0I05610g, CAGL0I05742g, CAGL0I06006g, NUC1, CAGL0I06457g, CAGL0I06534g, CAGL0I06644g, CAGL0I06666g, CAGL0I06688g, CAGL0I06710g, CAGL0I06721g, CAGL0I06919g, CAGL0I06985g, MDM34, CAGL0I07469g, CAGL0I07931g,
CAGL0I07953g, CAGL0I07969g, CAGL0I07975g, CAGL0I07997g, CAGL0I08041g, CAGL0I08063g, CAGL0I08085g, CAGL0I08107g, CAGL0I08371g, CAGL0I08745g, CAGL0I08767g, CAGL0I09350g, CAGL0I09394g, CAGL0I09526g, ISW2, CAGL0I09658g, FAA1, CAGL0I09900g, CAGL0I09988g, CAGL0I10224g, CAGL0I10406g, CAGL0I10560g, CAGL0I10747g, CAGL0I10813g, CAGL0I10989g,
CAGL0J00187g, CAGL0J00319g, CAGL0J00737g, CAGL0J00891g, CAGL0J01023g, CAGL0J01045g, CAGL0J01067g, CAGL0J01111g, CAGL0J01155g, CAGL0J01463g, CAGL0J01529g, CAGL0J01914g, CAGL0J02090g, CAGL0J02128g, CAGL0J02134g, CAGL0J02156g, CAGL0J02222g, CAGL0J02310g, CAGL0J02332g, CAGL0J02354g, CAGL0J02376g, ERG28, CAGL0J02838g, CAGL0J03245g, CAGL0J03696g,
CAGL0J03740g, CAGL0J03872g, CAGL0J03883r, CAGL0J03938g, CAGL0J04400g, CAGL0J04488g, CAGL0J04510g, CAGL0J04664g, CAGL0J04708g, CAGL0J04752g, CAGL0J04906g, CAGL0J04950g, CAGL0J04972g, LAS21, CAGL0J05302g, CAGL0J05368g, CAGL0J05390g, CAGL0J05412g, CAGL0J05456g, CAGL0J05478g, CAGL0J05698g, CAGL0J05764g, CAGL0J05786g, CAGL0J05808g, CAGL0J05830g,
CAGL0J05896g, CAGL0J06006g, CAGL0J06088g, CAGL0J06490g, CAGL0J06578g, CAGL0J06622g, CAGL0J06666g, CAGL0J06710g, CAGL0J06776g, CAGL0J07216g, CAGL0J07722g, CAGL0J07832g, CAGL0J07876g, CAGL0J07898g, CAGL0J07920g, CAGL0J07953r, CAGL0J07964g, CAGL0J07980g, CAGL0J07986g, CAGL0J08008g, CAGL0J08118g, CAGL0J08591g, CAGL0J09086g, CAGL0J09108g, CAGL0J09416g,
CAGL0J09460g, CAGL0J09526g, CAGL0J09768g, CAGL0J09834g, CAGL0J09856g, CAGL0J09878g, CAGL0J10179g, CAGL0J10186g, CAGL0J10252g, RPL28, CAGL0J10604g, CAGL0J10692g, CAGL0J10802g, ERG7, CAGL0J10890g, CAGL0J11000g, CAGL0J11088g, CAGL0J11154g, CAGL0J11506g, CAGL0J11660g, CAGL0J11792g, CAGL0K00231g, CAGL0K00308r, CAGL0K00385g, CAGL0K00451g,
CAGL0K00605g, CAGL0K00649g, CAGL0K00671g, CAGL0K00781g, SER2, CAGL0K00869g, CAGL0K01067g, CAGL0K01089g, CAGL0K01441g, CAGL0K01551g, CAGL0K01661g, CAGL0K01947g, CAGL0K01991g, CAGL0K02211g, CAGL0K02233g, CAGL0K02343g, CAGL0K02387g, CAGL0K02409g, CAGL0K02739g, CAGL0K02783g, CAGL0K02849g, CAGL0K02937g, CAGL0K02959g, CAGL0K03003g, CAGL0K03025g,
CAGL0K03113g, CAGL0K03135g, CAGL0K03201g, CAGL0K03619g, CAGL0K03795g, CAGL0K03905g, CAGL0K03927g, CAGL0K03971g, CAGL0K03993g, CAGL0K04059g, CAGL0K04103g, CAGL0K04323g, CAGL0K04466r, ERG25, CAGL0K04587g, CAGL0K04598r, CAGL0K04829g, CAGL0K05489g, CAGL0K05555g, CAGL0K05577g, CAGL0K05995g, CAGL0K06017g, CAGL0K06033g, RED1, CAGL0K06061g,
CAGL0K06083g, CAGL0K06215g, CAGL0K06303g, CAGL0K06479g, CAGL0K06501g, CAGL0K06567g, CAGL0K07111g, CAGL0K07139g, CAGL0K07161g, CAGL0K07315g, CAGL0K07612g, CAGL0K08250g, CAGL0K08382g, CAGL0K08404g, CAGL0K08954g, CAGL0K08976g, CAGL0K08998g, CAGL0K09020g, CAGL0K09042g, CAGL0K09240g, CAGL0K09284g, CAGL0K09416g, CAGL0K09460g, CAGL0K09790g, CAGL0K09922g,
CAGL0K10010g, PDC2, CAGL0K10098g, CAGL0K10898r, CAGL0K10956g, CAGL0K11044g, MNN10, CAGL0K11341g, CAGL0K11363g, CAGL0K11726g, CAGL0K11946g, CAGL0K11968g, CAGL0K12452g, CAGL0K12672g, CAGL0K12782g, CAGL0K12804g, CAGL0L00227g, CAGL0L00341g, CAGL0L00385g, CAGL0L00803g, CAGL0L01683g, CAGL0L01705g, CAGL0L01749g, CAGL0L01831g, CAGL0L01969g,
CAGL0L02057g, CAGL0L02167g, CAGL0L02255g, CAGL0L02277g, CAGL0L02541g, CAGL0L02563g, CAGL0L02695g, CAGL0L02717g, CAGL0L02799g, CAGL0L02849g, CAGL0L02893g, CAGL0L03025g, CAGL0L03179g, CAGL0L03201g, CAGL0L03498g, CAGL0L03542g, CAGL0L03872g, CAGL0L04026g, CAGL0L04070g, CAGL0L04092g, CAGL0L04224g, CAGL0L04350g, CAGL0L04422g, CAGL0L04444g, CAGL0L04840g,
CAGL0L04928g, CAGL0L04950g, CAGL0L04994g, CAGL0L05060g, CAGL0L05170g, CAGL0L05192g, CAGL0L05302g, CAGL0L05544g, CAGL0L05588g, CAGL0L05698g, CAGL0L05896g, TPN1, CAGL0L06292g, CAGL0L06314g, CAGL0L06374g, CAGL0L06512g, CAGL0L06754g, CAGL0L06930g, CAGL0L07150g, CAGL0L07260g, CAGL0L07282g, CAGL0L07832g, CWH43, CAGL0L07953g, CAGL0L08044r,
CAGL0L08068g, CAGL0L08103r, CAGL0L08110g, CAGL0L08114g, CAGL0L08140g, CAGL0L08206g, CAGL0L08228g, CAGL0L08250g, CAGL0L08294g, CAGL0L08316g, CAGL0L08338g, CAGL0L08712g, CAGL0L08734g, CAGL0L08756g, CAGL0L08888g, CAGL0L08910g, CAGL0L08998g, CAGL0L09020g, CAGL0L09042g, CAGL0L09449g, CAGL0L09581g, CAGL0L09823g, CAGL0L09845g, CAGL0L09999g, CAGL0L10015g,
CAGL0L10021g, CAGL0L10879r, CAGL0L10890g, CAGL0L10989r, CAGL0L11066g, CAGL0L11088g, CAGL0L11132g, CAGL0L11154g, CAGL0L11264g, CAGL0L11440g, CAGL0L11572g, CAGL0L11594g, CAGL0L11704g, CAGL0L11968g, DIG1, CAGL0L12826g, CAGL0L12848g, CAGL0L12870g, CAGL0L13024g, CAGL0L13068g, NDT80, CAGL0L13156g, CAGL0M00396g, CAGL0M00418g, CAGL0M00484g,
FPR4, CAGL0M00792g, CAGL0M00874g, CAGL0M00946g, CAGL0M00968g, CAGL0M01056g, CAGL0M01100g, CAGL0M01122g, IPI1, CAGL0M01430g, CAGL0M02057g, CAGL0M02409g, CAGL0M02453g, CAGL0M02497g, CAGL0M02519g, CAGL0M02640r, CAGL0M03069g, CAGL0M03113g, CAGL0M03366g, CAGL0M03575g, CAGL0M03619g, CAGL0M03641g, CAGL0M03663g, CAGL0M03795g, CAGL0M03839g,
CAGL0M03861g, CAGL0M03905g, CAGL0M03927g, CAGL0M04257g, CAGL0M04587g, CAGL0M04620g, CAGL0M04675g, CAGL0M04697g, CAGL0M04719g, CAGL0M04763g, CAGL0M04873g, CAGL0M04917g, CAGL0M04939g, CAGL0M04961g, CAGL0M05225g, CAGL0M05247g, CAGL0M05593g, CAGL0M05621g, CAGL0M05665g, CAGL0M05775g, CAGL0M05841g, CAGL0M05907g, CAGL0M05929g, CAGL0M06039g, CAGL0M06303g,
CAGL0M06325g, CAGL0M06391g, CAGL0M06567g, CAGL0M06589g, HHF2, CAGL0M06699g, CAGL0M07001g, CAGL0M07227g, CAGL0M07271g, PDR12, CAGL0M07612g, EFG1, CAGL0M07678g, CAGL0M07695r, CAGL0M07700g, CAGL0M07766g, CAGL0M07832g, CAGL0M07854g, CAGL0M07942g, CAGL0M08008g, CAGL0M08030g, CAGL0M08338g, CAGL0M08580g, CAGL0M08844g, CAGL0M09086g,
CAGL0M09108g, CAGL0M09229g, CAGL0M09273g, CAGL0M09295g, CAGL0M09801g, CAGL0M09867g, CAGL0M10235g, CAGL0M10238r, CAGL0M10307g, CAGL0M10329g, CAGL0M10527g, CAGL0M10681g, CAGL0M10912g, CAGL0M11104g, CAGL0M11154g, CAGL0M11176g, CAGL0M11236g, CAGL0M11286g, CAGL0M11418g, CAGL0M11638g, CAGL0M11770g, CAGL0M12232g, CAGL0M12639g, CAGL0M12727g, CAGL0M13255g,
CAGL0M13277g, CAGL0M13497g, CAGL0M13563g, CAGL0M13585g, CAGL0M13695g, CAGL0M13937g, CAGL0M13959g, CDR1, CHS3, CIR1, CNA1, COX12, CPR6, CTF19, CYS4, DSS4, ECM33, EPA15, EPA20, EPA6, EPA8, ERG3, ERG5, EST2, FES1,
FUR1, GCN3, GDI1, GPD1, HLP, HMT1, HSP31, HXK2, HXT6/7, IMH1, IRC5, KNH1, KRE9, KRS1, LIG4, LSU, MDE1, MDH1, MET3, MFA2, MRP10, MSN4, MT-I, MT-II, MT-IIB,
MTQ2, NCP1, NFU1, NUF2, OPI3, PEX17, PHO80, PIR2, RCN1, RDN18-1, RDN25-1, RDN5-1, RDN58-1, RFM1, RML2, ROM2, RPM2, RPS12, RSB1, SAH1, SEC28, SIT1, SMD2, SSK2, SSU,
STV1, TBF1, TEF3, TEM1, TIF3, TNA1, TNR1, TNR2, URA5, VMA1, VPS24, YBT1, YDJ1, YKU70, YOR1, nup116, tD(GUC)2, tD(GUC)9, tK(UUU)3, tN(GUU)3, tP(UGG)7, tR(ACG)3

Systematic name: CAGL0E00561g
